PEX15 (SGD:S000005404)
GO-CAM causal activity model. Organism: Saccharomyces cerevisiae S288C.

Annotated activities:
- PEX15 acts in protein import into peroxisome matrix, receptor recycling [PMID 16007078]
- PEX15 has protein-membrane adaptor activity; input PEX6 [PMID 16911527]
- PEX15 has protein-membrane adaptor activity [PMID 12808025]
Other statements:
- PEX15 (located in peroxisomal membrane) [PMID 9405362]